Candidate Homo sapiens genes, from OCR of the figure and alias matching: HAL, TKT, RPE, LTA, GPT, AGT, MTHFS

Caption: Hybrid pathways implemented for C1-assimilation. (A) Homoserine cycle pathway (B) Modified serine cycle pathway (C) Methanol condensation cycle pathway (D) Hybrid Mdh-Das pathway. Adapted from (). Enzymes are written in bold. Acdc, acetaldehyde dehydrogenase; Agt, Alanine-glyoxylate aminotransferase; Dhak, DHA kinase; FaDH, formaldehyde dehydrogenase; FtfL, formate-H4F ligase; Fsa, Fructose-6-aldolase; Gdh, glutamate dehydrogenase; Gpt; Glutamate-pyruvate transaminase; Hal, 4-hydroxy-2-oxobutanoate aldolase; Hat, 4-hydroxy-2-oxobutanoate aminotransferase; Hsk, homoserine kinase; Lta, threonine aldolase; MaDH, malate dehydrogenase; Mcl, malyl-CoA lyase; Mdh, methanol dehydrogenase; Mthfs, methylene-H4F dehydrogenase; Mtk, malate thiokinase; Ppc, phosphoenolpyruvate carboxylase; Pps, phosphoenolpyruvate synthetase; Rpe, ribulose-3-phosphate epimerase; Rpi, ribose-5-phosphate isomerase; Sal, serine aldolase; SdaA, serine deaminase; Sdh, serine, dehydratase; Shmt, serine-H4F hydroxymethyltransferase; Tal, transaldolase; Tkt1 & Tkt2, transketolase type 1 & 2; Ts, threonine synthase; Ala, alanine; E4P, erythrose-4-phosphate; F6P, fructose-6-phosphate; GAP, glyceraldehyde-3-phosphate; Glu, glutamate; H6P, hexulose-6-phosphate; OAA, oxaloacetate; Oxo-Glu, 2-oxoglutarate; PEP, phosphoenolpyruvate; Pyr, pyruvate; R5P, ribose-5-phosphate; Ru5P, ribulose-5-phosphate; S7P, sedoheptulose-7-phosphate; SBP, sedoheptulose-1,7-biphosphate; Xu5P, xylulose-5-phosphate.
Paper: From a Hetero- to a Methylotrophic Lifestyle: Flash Back on the Engineering Strategies to Create Synthetic Methanol-User Strains. Camille Peiro, et al. Front Bioeng Biotechnol. 2022;10:907861. PMC9214030, F2
Pathway figure: From a Hetero- to a Methylotrophic Lifestyle: Flash Back on the Engineering Strategies to Create Synthetic Methanol-User Strains
